Organisms with evidence: Streptomyces lincolnensis, Homo sapiens, Drosophila melanogaster, Rhodiola sachalinensis, Methanocaldococcus jannaschii, Papaver somniferum, Rhodiola rosea, Enterococcus faecalis EnGen0310 = MMH594
Source: MetaCyc

Reaction steps:
1. 2 L-tyrosine + oxygen => 2 L-dopa
   enzyme: L-tyrosine monooxygenase, gene not recorded (protein tyrosinase); inhibited by phenylthiourea, oxygen, diethyldithiocarbamate
   enzyme: L-tyrosine monooxygenase [Streptomyces lincolnensis], encoded by lmbB2 (Q54355)
   enzyme: L-tyrosinase monooxygenase (soluble), gene not recorded; activated by sodium dodecyl sulfate
   enzyme: L-tyrosine monooxygenase, gene not recorded (protein subunit 1 tyrosinase + subunit 2 tyrosinase); cofactors: Cu2+; inhibited by 2-mercaptobenzothiazole, tropolone
   enzyme: L-tyrosinase monooxygenase (membrane-bound), gene not recorded; activated by sodium dodecyl sulfate
   enzyme: L-tyrosine monooxygenase [Homo sapiens], encoded by TYR (P14679); cofactors: Cu2+
2. L-dopa + 2-oxoglutarate <=> 3-(3,4-dihydroxyphenyl)pyruvate + L-glutamate (EC 2.6.1.49)
   enzyme: 3,4-dihydroxyphenylalanine transaminase, gene not recorded
3. H+ + 3-(3,4-dihydroxyphenyl)pyruvate => 3,4-dihydroxyphenylacetaldehyde + CO2
   no enzyme is linked to this step in the database
4. L-tyrosine + H+ => tyramine + CO2 (EC 4.1.1.28, 4.1.1.25)
   enzyme: tyrosine decarboxylase, gene not recorded
   enzyme: tyrosine decarboxylase [Drosophila melanogaster], encoded by Tdc2 (A1Z6N4)
   enzyme: tyrosine decarboxylase [Rhodiola sachalinensis], encoded by TyrDC (Q1KLR8)
   enzyme: L-tyrosine decarboxylase [Methanocaldococcus jannaschii], encoded by mfnA (MJ0050); cofactors: pyridoxal 5'-phosphate; inhibited by o-methylhydroxylamine, hydroxylamine
   enzyme: tyrosine decarboxylase [Papaver somniferum], encoded by TYDC1, TYDC2
   enzyme: tyrosine decarboxylase [Rhodiola rosea], encoded by TyrDC
   enzyme: tyrosine decarboxylase [Enterococcus faecalis EnGen0310 = MMH594], encoded by tyrDC (EFMMH594_12992)
5. tyramine + (6R)-L-erythro-5,6,7,8-tetrahydrobiopterin + oxygen => dopamine + 4a-hydroxy-L-erythro-5,6,7,8-tetrahydrobiopterin (EC 1.14.16.2)
   no enzyme is linked to this step in the database
6. dopamine + 3,4-dihydroxyphenylacetaldehyde => (S)-norlaudanosoline + H2O
   no enzyme is linked to this step in the database
   follows step 3
7. 3 S-adenosyl-L-methionine + (S)-norlaudanosoline => 3 H+ + (S)-reticuline + 3 S-adenosyl-L-homocysteine
   no enzyme is linked to this step in the database

Genes (8): lmbB2, TYR, Tdc2, TyrDC, mfnA, TYDC1, TYDC2, tyrDC

The pathway described above is: (S)-reticuline biosynthesis II

Identifier: PWY-6133
Pathway class: (S)-reticuline biosynthesis
Expected taxonomic range: Mammalia
